# glycine cleavage system T protein (aminomethyltransferase)
KEGG ortholog K00605
Symbol: gcvT, AMT
EC: 2.1.2.10

[Reactions catalysed]
* Glycine + Tetrahydrofolate + NAD+ <=> 5,10-Methylenetetrahydrofolate + Ammonia + CO2 + NADH + H+ (R01221)
* Folinic acid <=> 5,10-Methenyltetrahydrofolate + H2O (R02300)
* [Protein]-S8-aminomethyldihydrolipoyllysine + Tetrahydrofolate <=> Dihydrolipoylprotein + 5,10-Methylenetetrahydrofolate + Ammonia (R04125)

[Pathways]
* Glycine, serine and threonine metabolism (map00260)
* Glyoxylate and dicarboxylate metabolism (map00630)
* One carbon pool by folate (map00670)
* Lipoic acid metabolism (map00785)
* Metabolic pathways (map01100)
* Biosynthesis of secondary metabolites (map01110)
* Carbon metabolism (map01200)

[Modules]
* Photorespiration (M00532)
* Glycine cleavage system (M00621)

[Diseases]
* Nonketotic hyperglycinemia (H00191)

[Functional classification]
* Enzymes > 2. Transferases > 2.1  Transferring one-carbon groups > 2.1.2  Hydroxymethyl-, formyl- and related transferases > 2.1.2.10  aminomethyltransferase

[Genes in model organisms]
* Homo sapiens (human): AMT
* Mus musculus (house mouse): Amt
* Drosophila melanogaster (fruit fly): CG6415
* Caenorhabditis elegans (nematode): gcst-1
* Saccharomyces cerevisiae (budding yeast): GCV1
* Arabidopsis thaliana (thale cress): AT1G11860
* Escherichia coli K-12 MG1655: gcvT
* Bacillus subtilis subsp. subtilis 168: gcvT
* Rattus norvegicus (rat): Amt
* Danio rerio (zebrafish): amt
* Schizosaccharomyces pombe (fission yeast): gcv1
* Oryza sativa japonica (Japanese rice): 4337051
* Mycobacterium tuberculosis H37Rv: gcvT
* Pseudomonas aeruginosa PAO1: gcvT2, gcvT1
* Synechocystis sp. PCC 6803: gcvT

[Cross-references]
* COG: COG0404
* GO: 0004047

[References]
* Nanao K et al. Structure and chromosomal localization of the aminomethyltransferase gene (AMT) Genomics 19:27-30 (1994) PMID:8188235
* Okamura-Ikeda K et al. Cloning and nucleotide sequence of the gcv operon encoding the Escherichia coli glycine-cleavage system. Eur J Biochem 216:539-48 (1993) PMID:8375392
